Regulator: GNB3
Type: protein
Organism: Homo sapiens
Identifier: P16520
Protein name: Guanine nucleotide-binding protein G(I)/G(S)/G(T) subunit beta-3

Targets:
- GNB3 up-regulates PI3K (complex) by binding. PMID 14668344
- GNB3 up-regulates PIK3CA by binding. PMID 14668344
- GNB3 up-regulates PLCG1 by binding. PMID 23074268